# Racepinephrine (USP/INN)
KEGG drug D05688

Properties:
  Formula: C9H13NO3
  Exact mass: 183.0895
  Mol weight: 183.20

Efficacy:
  Bronchodilator

Targets:
  ADRA1
  ADRA2
  ADRB

Pathways of the targets:
  cGMP-PKG signaling pathway (hsa04022)
  cAMP signaling pathway (hsa04024)
  Neuroactive ligand-receptor interaction (hsa04080)

Interactions:
  Drug interaction

Class:
  Cardiovascular agent
  DG01951  Catecholamine adrenergic receptor agonist

Classification:
  Drug groups > Cardiovascular agent > DG01951  Catecholamine adrenergic receptor agonist > DG01444  Racepinephrine
  Target-based classification of drugs > G Protein-coupled receptors > Rhodopsin family > Adrenaline > ADRA1
  Target-based classification of drugs > G Protein-coupled receptors > Rhodopsin family > Adrenaline > ADRA2
  Target-based classification of drugs > G Protein-coupled receptors > Rhodopsin family > Adrenaline > ADRB

Comment:
  Catecholamine derivative
  Chemical structure group: DG01444

Cross-references:
  CAS: 329-65-7
  PubChem: 47207349
  LigandBox: D05688
  J-GLOBAL: J237.495A
